Participants:
- N(epsilon)-(5'-guanylyl)-N(alpha)-acetyl-L-lysine methyl ester [Nε-(5'-guanylyl)-Nα-acetyl-L-lysine methyl ester(1−)]: CHEBI:64853; formula C19H29N7O10P, charge -1; SMILES COC(=O)[C@H](CCCCNP(=O)([O-])OC[C@H]1O[C@@H](n2cnc3c(=O)[nH]c(N)nc32)[C@H](O)[C@@H]1O)NC(C)=O
- H2O [water]: CHEBI:15377; formula H2O, charge 0; SMILES O
- N(alpha)-acetyl-L-lysine methyl ester [Nα-acetyl-L-lysine methyl ester(1+)]: CHEBI:64854; formula C9H19N2O3, charge 1; SMILES COC(=O)[C@H](CCCC[NH3+])NC(C)=O
- GMP [guanosine 5'-monophosphate(2−)]: CHEBI:58115; formula C10H12N5O8P, charge -2; SMILES Nc1nc2c(ncn2[C@@H]2O[C@H](COP(=O)([O-])[O-])[C@@H](O)[C@H]2O)c(=O)[nH]1
Reaction SMILES (left to right): COC(=O)[C@H](CCCCNP(=O)([O-])OC[C@H]1O[C@@H](N2C=NC3=C2N=C(N)NC3=O)[C@H](O)[C@@H]1O)NC(C)=O.[H]O[H]>>COC(=O)[C@H](CCCC[NH3+])NC(C)=O.NC1=NC2=C(N=CN2[C@@H]2O[C@H](COP(=O)([O-])[O-])[C@@H](O)[C@H]2O)C(=O)N1
Status: approved, chemically balanced.

These participants make up RHEA:33395: N(epsilon)-(5'-guanylyl)-N(alpha)-acetyl-L-lysine methyl ester + H2O = N(alpha)-acetyl-L-lysine methyl ester + GMP
Cross-references: MetaCyc RXN0-4121
